Reaction: NADPH + Acetyl-CoA + Malonyl-CoA + H+ <-> CO2 + NADP+ + Long-chain fatty acid + Coenzyme A (SABIO-RK)

Gallus gallus: fatty-acid synthase (EC 2.3.1.85).
  H+ + Acetyl-CoA + Malonyl-CoA + NADPH => CO2 + Coenzyme A + NADP+ + Long-chain fatty acid; rate law Michaelis-Menten; pH 6.5, 25 °C; concentration(unknown compound) 0.08 mg/ml, concentration(Acetyl-CoA) 2e-05 M, concentration(Malonyl-CoA) 6e-05 M, concentration(NADPH) 0 to 0.0002 M, Km(NADPH) 6e-06 M, Vmax 4.583e-05 mol s^-1 g^-1
  Acetyl-CoA + Malonyl-CoA + NADPH + H+ => Long-chain fatty acid + Coenzyme A + CO2 + NADP+; rate law Michaelis-Menten; pH 6.5, 25 °C; concentration(unknown compound) 0.08 mg/ml, concentration(NADPH) 0.000112 M, concentration(Malonyl-CoA) 0 to 0.0001 M, Vmax 4.333e-05 mol s^-1 g^-1, Km(Malonyl-CoA) 8e-06 M, concentration(Acetyl-CoA) 2e-05 M
  Malonyl-CoA + NADPH + Acetyl-CoA + H+ => NADP+ + Coenzyme A + Long-chain fatty acid + CO2; rate law Michaelis-Menten; pH 6.5, 25 °C; concentration(Acetyl-CoA) 0 to 0.0001 M, concentration(unknown compound) 0.08 mg/ml, Vmax 5e-05 mol s^-1 g^-1, concentration(NADPH) 0.000112 M, Km(Acetyl-CoA) 1.4e-05 M, concentration(Malonyl-CoA) 6e-05 M
Homo sapiens: fatty-acid synthase (EC 2.3.1.85), FASN (P49327). Source: Substrate recognition by the human fatty-acid synthase (PMID 16215233).
  Malonyl-CoA + NADPH + Acetyl-CoA => CO2 + NADP+ + Coenzyme A + Long-chain fatty acid
  Acetyl-CoA + NADPH + Malonyl-CoA => Coenzyme A + Long-chain fatty acid + CO2 + NADP+
  Acetyl-CoA + NADPH + Malonyl-CoA => Long-chain fatty acid + NADP+ + Coenzyme A + CO2
  Malonyl-CoA + NADPH + Acetyl-CoA => NADP+ + Long-chain fatty acid + CO2 + Coenzyme A; rate law Michaelis-Menten; recombinant; pH 7, 25 °C; concentration(Malonyl-CoA) 0.0001 M, kcat 2.667 ± 0.25 s^-1, concentration(Acetyl-CoA) 2.5e-05 M, concentration(unknown compound) 2e-08 M, kcat/Km(NADPH) 5.333e+05 ± 1.5e+05 M^-1 s^-1, Km(NADPH) 5e-06 ± 1e-06 M, concentration(NADPH) 5e-06 ± 0.0001 M
  NADPH + Acetyl-CoA + Malonyl-CoA => Long-chain fatty acid + CO2 + Coenzyme A + NADP+
  NADPH + Acetyl-CoA + Malonyl-CoA => Long-chain fatty acid + Coenzyme A + NADP+ + CO2
  Acetyl-CoA + NADPH + Malonyl-CoA => NADP+ + CO2 + Long-chain fatty acid + Coenzyme A; rate law Michaelis-Menten; recombinant; pH 7, 25 °C; kcat 2.667 ± 0.25 s^-1, concentration(unknown compound) 2e-08 M, concentration(Acetyl-CoA) 2.5e-05 M, concentration(NADPH) 0.0001 M, kcat/Km(Malonyl-CoA) 4.5e+05 ± 1.833e+05 M^-1 s^-1, concentration(Malonyl-CoA) 5e-06 to 0.0001 M, Km(Malonyl-CoA) 6e-06 ± 2e-06 M
  NADPH + Malonyl-CoA + Acetyl-CoA => Long-chain fatty acid + Coenzyme A + CO2 + NADP+
  NADPH + Acetyl-CoA + Malonyl-CoA => CO2 + Long-chain fatty acid + NADP+ + Coenzyme A
  NADPH + Malonyl-CoA + Acetyl-CoA => Long-chain fatty acid + CO2 + NADP+ + Coenzyme A; rate law Michaelis-Menten; recombinant; pH 7, 25 °C; kcat 2.667 ± 0.25 s^-1, concentration(Malonyl-CoA) 0.0001 M, concentration(Acetyl-CoA) 5e-07 to 5e-05 M, kcat/Km(Acetyl-CoA) 3.833e+05 ± 2e+05 M^-1 s^-1, Km(Acetyl-CoA) 7e-06 ± 3e-06 M, concentration(NADPH) 0.0001 M, concentration(unknown compound) 2e-08 M
  Malonyl-CoA + NADPH + Acetyl-CoA => Coenzyme A + Long-chain fatty acid + CO2 + NADP+
  Acetyl-CoA + NADPH + Malonyl-CoA => NADP+ + Coenzyme A + Long-chain fatty acid + CO2
Homo sapiens: fatty-acid synthase (EC 2.3.1.85), FASN (P49327). Source: Human fatty acid synthase: properties and molecular cloning (PMID 7567999).
  NADPH + H+ + Malonyl-CoA + Acetyl-CoA => Coenzyme A + CO2 + NADP+ + Long-chain fatty acid; tissue Hep-G2 cell; rate law Michaelis-Menten; pH 6.5, 25 °C; concentration(Acetyl-CoA) 0 to 2.5e-05 M, concentration(Malonyl-CoA) 0.00025 M, concentration(unknown compound) 0.002 to 0.1 mg/ml, Km(Acetyl-CoA) 8e-06 M, concentration(NADPH) 0.00015 M, Vmax 7.7e-06 mol s^-1 g^-1
  NADPH + H+ + Acetyl-CoA + Malonyl-CoA => Coenzyme A + CO2 + NADP+ + Long-chain fatty acid; tissue Hep-G2 cell; rate law Michaelis-Menten; pH 6.5, 25 °C; concentration(unknown compound) 0.002 to 0.1 mg/ml, concentration(Acetyl-CoA) 2.5e-05 M, Vmax 7.7e-06 mol s^-1 g^-1, concentration(Malonyl-CoA) 0.00025 M, concentration(NADPH) 0 to 0.00015 M, Km(NADPH) 2.5e-05 M
  NADPH + Acetyl-CoA + H+ + Malonyl-CoA => Coenzyme A + Long-chain fatty acid + CO2 + NADP+; tissue Hep-G2 cell; rate law Michaelis-Menten; pH 6.5, 25 °C; concentration(NADPH) 0.00015 M, concentration(Acetyl-CoA) 2.5e-05 M, Vmax 7.7e-06 mol s^-1 g^-1, concentration(unknown compound) 0.002 to 0.1 mg/ml, concentration(Malonyl-CoA) 0 to 0.00025 M, Km(Malonyl-CoA) 2e-05 M
Rattus norvegicus: [acyl-carrier-protein] S-acetyltransferase (EC 2.3.1.38), Fasn (P12785). Source: Characterization of the inactivation of rat fatty acid synthase by C75: Inhibition of partial reactions and protection by substrates (PMID 15715522).
  H+ + Malonyl-CoA + Acetyl-CoA + NADPH => Coenzyme A + Long-chain fatty acid + CO2 + NADP+; inhibited by C75; rate law Competitive inhibition; pH 7, 22 °C; concentration(Acetyl-CoA) 2e-05 M, Kd(Malonyl-CoA) 2.5e-06 ± 3.5e-07 M, concentration(unknown compound) 25 mg/ml, Ki(C75) 0.0148 ± 0.0069 M, concentration(NADPH) 0.0001 M, concentration(Malonyl-CoA) 0 to 6.67e-06 M, concentration(C75) 0 to 0.004 M, kinact 0.01417 ± 0.005667 s^-1
  Acetyl-CoA + NADPH + Malonyl-CoA + H+ => Long-chain fatty acid + Coenzyme A + CO2 + NADP+; inhibited by C75; rate law Competitive inhibition; pH 7, 22 °C; Ki(C75) 0.0168 ± 0.0041 M, concentration(Acetyl-CoA) 0 to 2e-05 M, concentration(unknown compound) 25 mg/ml, concentration(C75) 0 to 0.004 M, concentration(NADPH) 0.0001 M, Kd(Malonyl-CoA) 4.1e-06 ± 4.2e-07 M, concentration(Malonyl-CoA) 6e-05 M, kinact 0.01633 ± 0.0035 s^-1
  H+ + Acetyl-CoA + NADPH + Malonyl-CoA => Long-chain fatty acid + CO2 + Coenzyme A + NADP+; inhibited by C75; rate law Competitive inhibition; pH 7, 22 °C; concentration(Acetyl-CoA) 2e-05 M, concentration(Malonyl-CoA) 6e-05 M, Ki(C75) 0.0169 ± 0.0085 M, concentration(unknown compound) 25 mg/ml, concentration(C75) 0 to 0.004 M, concentration(NADPH) 0 to 0.0001 M, kinact 0.01633 ± 0.007167 s^-1, Kd(Malonyl-CoA) 9.9e-06 ± 2.4e-06 M
Rattus norvegicus: fatty-acid synthase (EC 2.3.1.85).
  NADPH + Malonyl-CoA + Acetyl-CoA + H+ => Long-chain fatty acid + NADP+ + Coenzyme A + CO2; rate law Michaelis-Menten; pH 6.5, 25 °C; Km(NADPH) 1.2e-05 M, concentration(Acetyl-CoA) 2e-05 M, concentration(Malonyl-CoA) 6e-05 M, concentration(NADPH) 0 to 0.0002 M, Vmax 3.5e-05 mol s^-1 g^-1, concentration(unknown compound) 0.08 mg/ml
  Acetyl-CoA + H+ + NADPH + Malonyl-CoA => NADP+ + CO2 + Long-chain fatty acid + Coenzyme A; rate law Michaelis-Menten; pH 6.5, 25 °C; concentration(Malonyl-CoA) 0 to 0.0001 M, concentration(NADPH) 0.000112 M, concentration(unknown compound) 0.08 mg/ml, concentration(Acetyl-CoA) 2e-05 M, Vmax 3.75e-05 mol s^-1 g^-1, Km(Malonyl-CoA) 2.6e-05 M
  NADPH + Acetyl-CoA + H+ + Malonyl-CoA => CO2 + Long-chain fatty acid + NADP+ + Coenzyme A; rate law Michaelis-Menten; pH 6.5, 25 °C; concentration(unknown compound) 0.08 mg/ml, concentration(Malonyl-CoA) 6e-05 M, concentration(Acetyl-CoA) 0 to 0.0001 M, Km(Acetyl-CoA) 1.8e-05 M, concentration(NADPH) 0.000112 M, Vmax 3.958e-05 mol s^-1 g^-1
Saccharomyces cerevisiae: fatty-acyl-CoA synthase (EC 2.3.1.86).
  H+ + Malonyl-CoA + Acetyl-CoA + NADPH => Long-chain fatty acid + Coenzyme A + NADP+ + CO2; rate law Michaelis-Menten; pH 6.5, 25 °C; concentration(Acetyl-CoA) 0.00015 M, concentration(Malonyl-CoA) 7e-05 M, Vmax 5.667e-05 mol s^-1 g^-1, concentration(unknown compound) 0.04 mg/ml, Km(NADPH) 6.9e-05 M, concentration(NADPH) 0 to 0.0002 M
  H+ + NADPH + Acetyl-CoA + Malonyl-CoA => NADP+ + Coenzyme A + CO2 + Long-chain fatty acid; rate law Michaelis-Menten; pH 6.5, 25 °C; Vmax 5.567e-05 mol s^-1 g^-1, Km(Malonyl-CoA) 1.8e-05 M, concentration(Malonyl-CoA) 0 to 0.0002 M, concentration(NADPH) 0.000115 M, concentration(Acetyl-CoA) 0.00015 M, concentration(unknown compound) 0.04 mg/ml
  H+ + NADPH + Malonyl-CoA + Acetyl-CoA => Long-chain fatty acid + CO2 + Coenzyme A + NADP+; rate law Michaelis-Menten; pH 6.5, 25 °C; concentration(Malonyl-CoA) 7e-05 M, Km(Acetyl-CoA) 0.000118 M, concentration(unknown compound) 0.04 mg/ml, Vmax 6.083e-05 mol s^-1 g^-1, concentration(Acetyl-CoA) 0 to 0.0002 M, concentration(NADPH) 0.000115 M